Ortholog: testis-specific gene 10 protein
KEGG ortholog K25632
Symbol: TSGA10

[Diseases]
- Spermatogenic failure (H01282)

[Functional classification]
- KEGG Orthology (KO) > Brite Hierarchies > Protein families: signaling and cellular processes > Cilium and associated proteins
- Cilium and associated proteins > Motile cilia and associated proteins > Sperm associated proteins

[Genes in model organisms]
- Homo sapiens (human): TSGA10
- Mus musculus (house mouse): Tsga10
- Rattus norvegicus (rat): Tsga10
- Danio rerio (zebrafish): tsga10

[References]
- Modarressi MH et al. Identification and characterisation of a novel gene, TSGA10, expressed in testis. Gene 262:249-55 (2001) doi:10.1016/s0378-1119(00)00519-9
